MNXR97684: 2,3-dioxo-L-gulonate decarboxylase (L-lyxonate-forming)

Reaction: L-lyxonate (MNXM1364065) + CO2 (MNXM13) = 2,3-dioxo-L-gulonate (MNXM741619) + H2O (WATER)
Mass and charge balanced.
EC numbers: 4.1.1.-

The same reaction in each source database:
- BiGG DOGULND1 (2,3-dioxo-L-gulonate decarboxylase (L-lyxonate-forming)): CO2 CO2 + L-lyxonate = 2,3-Dioxo-L-gulonate + H2O H2O
- KEGG R04784: (4R,5S)-4,5,6-Trihydroxy-2,3-dioxohexanoate + H2O <=> L-Lyxonate + CO2
- ModelSEED rxn03274 (R04784): H2O + 2,3-Dioxo-L-gulonate = CO2 + L-Lyxonate
- VMH DOGULND1: Water + (4R,5S)-4,5,6-trihydroxy-2,3-dioxohexanoate => Carbon dioxide + L-lyxonate
